Left side:
- a 5'-end NAD(+)-phospho-ribonucleoside in mRNA: GENERIC:15698; reactive part a 5'-end NAD(+)-phospho-ribonucleoside residue (CHEBI:144029)
- H2O [water]: CHEBI:15377; formula H2O, charge 0; SMILES O
Right side:
- a 5'-end phospho-ribonucleoside in mRNA: GENERIC:15692; reactive part 5'-end ribonucleotide residue (CHEBI:138282)
- NAD(+) [NAD(1−)]: CHEBI:57540; formula C21H26N7O14P2, charge -1; SMILES NC(=O)c1ccc[n+]([C@@H]2O[C@H](COP(=O)([O-])OP(=O)([O-])OC[C@H]3O[C@@H](n4cnc5c(N)ncnc54)[C@H](O)[C@@H]3O)[C@@H](O)[C@H]2O)c1
- H(+) [hydron]: CHEBI:15378; formula H, charge 1; SMILES [H+]
Reaction SMILES (left to right): *O[C@H]1[C@@H](O)[C@H](*)O[C@@H]1COP(=O)([O-])O[C@H]1[C@@H](O)[C@H](N2C=NC3=C2N=CN=C3N)O[C@@H]1COP(=O)([O-])OP(=O)([O-])OC[C@H]1O[C@@H]([N+]2=CC(C(N)=O)=CC=C2)[C@H](O)[C@@H]1O.[H]O[H]>>*O[C@H]1[C@@H](O)[C@H](*)O[C@@H]1COP(=O)([O-])[O-].NC(=O)C1=CC=C[N+]([C@@H]2O[C@H](COP(=O)([O-])OP(=O)([O-])OC[C@H]3O[C@@H](N4C=NC5=C4N=CN=C5N)[C@H](O)[C@@H]3O)[C@@H](O)[C@H]2O)=C1.[H+]
Status: approved, chemically balanced.

Enzymes curated in Swiss-Prot (33 proteins, 28 organisms):
- Arabidopsis thaliana (Mouse-ear cress): DXO1, NAD-capped RNA hydrolase DXO1 (Q8RY73; physiological direction left-to-right; experimental; PMID:30949699)
- Homo sapiens (Human): DXO, Decapping and exoribonuclease protein (O77932; physiological direction left-to-right; experimental; PMID:28283058, PMID:31101919)
- Mus musculus (Mouse): Dxo, Decapping and exoribonuclease protein (O70348; physiological direction left-to-right; experimental; PMID:28283058, PMID:32374864); Nudt16, U8 snoRNA-decapping enzyme (Q6P3D0; physiological direction left-to-right; by similarity)
- Schizosaccharomyces pombe (strain 972 / ATCC 24843) (Fission yeast): din1, Decapping nuclease din1 (O13836; physiological direction left-to-right; experimental; PMID:28283058)
- Aspergillus fumigatus (strain ATCC MYA-4609 / CBS 101355 / FGSC A1100 / Af293) (Neosartorya fumigata): rai1, Decapping nuclease RAI1 (Q4WDK5; physiological direction left-to-right; by similarity)
- Aspergillus nidulans (strain FGSC A4 / ATCC 38163 / CBS 112.46 / NRRL 194 / M139) (Emericella nidulans): rai1, Decapping nuclease RAI1 (Q5AYW6; physiological direction left-to-right; by similarity)
- Bos taurus (Bovine): NUDT16, U8 snoRNA-decapping enzyme (A1A4Q9; physiological direction left-to-right; by similarity); DXO, Decapping and exoribonuclease protein (Q5E9Y5; physiological direction left-to-right; by similarity)
- Caenorhabditis elegans: dom-3, Decapping nuclease dom-3 (Q10660; physiological direction left-to-right; by similarity)
- Candida albicans (strain SC5314 / ATCC MYA-2876) (Yeast): RAI1, Decapping nuclease RAI1 (Q5AAT0; physiological direction left-to-right; by similarity)
- Candida glabrata (strain ATCC 2001 / BCRC 20586 / JCM 3761 / NBRC 0622 / NRRL Y-65 / CBS 138) (Yeast) (Nakaseomyces glabratus): RAI1, Decapping nuclease RAI1 (Q6FWY5; physiological direction left-to-right; by similarity)
- Chaetomium globosum (strain ATCC 6205 / CBS 148.51 / DSM 1962 / NBRC 6347 / NRRL 1970) (Soil fungus): RAI1, Decapping nuclease RAI1 (Q2GXY3; physiological direction left-to-right; by similarity)
- Cryptococcus deneoformans (strain B-3501A) (Cryptococcus neoformans var. neoformans serotype D): RAI1, Decapping nuclease RAI1 (P0CN13; physiological direction left-to-right; by similarity)
- Cryptococcus deneoformans (strain JEC21 / ATCC MYA-565) (Cryptococcus neoformans var. neoformans serotype D): RAI1, Decapping nuclease RAI1 (P0CN12; physiological direction left-to-right; by similarity)
- Debaryomyces hansenii (strain ATCC 36239 / CBS 767 / BCRC 21394 / JCM 1990 / NBRC 0083 / IGC 2968) (Yeast) (Torulaspora hansenii): RAI1, Decapping nuclease RAI1 (Q6BLU6; physiological direction left-to-right; by similarity)
- Drosophila melanogaster (Fruit fly): Rai1, Decapping and exoribonuclease protein Rai1 (Q9VXA8; physiological direction left-to-right; by similarity)
- Eremothecium gossypii (strain ATCC 10895 / CBS 109.51 / FGSC 9923 / NRRL Y-1056) (Yeast) (Ashbya gossypii): RAI1, Decapping nuclease RAI1 (Q753P9; physiological direction left-to-right; by similarity)
- Gibberella zeae (strain ATCC MYA-4620 / CBS 123657 / FGSC 9075 / NRRL 31084 / PH-1) (Wheat head blight fungus) (Fusarium graminearum): RAI1, Decapping nuclease RAI1 (Q4I613; physiological direction left-to-right; by similarity)
- Kluyveromyces lactis (strain ATCC 8585 / CBS 2359 / DSM 70799 / NBRC 1267 / NRRL Y-1140 / WM37) (Yeast) (Candida sphaerica): RAI1, Decapping nuclease RAI1 (Q6CNF8; physiological direction left-to-right; by similarity); DXO1, Decapping and exoribonuclease protein 1 (Q6CPU0; physiological direction left-to-right; by similarity)
- Lachancea thermotolerans (strain ATCC 56472 / CBS 6340 / NRRL Y-8284) (Yeast) (Kluyveromyces thermotolerans): RAI1, Decapping nuclease RAI1 (C5DLH0; physiological direction left-to-right; by similarity)
- Mycosarcoma maydis (Corn smut fungus) (Ustilago maydis): RAI1, Decapping nuclease RAI1 (Q4P1Q7; physiological direction left-to-right; by similarity)
- Neurospora crassa (strain ATCC 24698 / 74-OR23-1A / CBS 708.71 / DSM 1257 / FGSC 987): rai1, Decapping nuclease RAI1 (Q9HE87; physiological direction left-to-right; by similarity)
- Ovis aries (Sheep): NUDT16, U8 snoRNA-decapping enzyme (Q2V8X7; physiological direction left-to-right; by similarity)
- Rattus norvegicus (Rat): Dxo, Decapping and exoribonuclease protein (Q6MG77; physiological direction left-to-right; by similarity)
- Saccharomyces cerevisiae (strain ATCC 204508 / S288c) (Baker's yeast): RAI1, Decapping nuclease RAI1 (P53063; physiological direction left-to-right; by similarity); DXO1, Decapping and exoribonuclease protein 1 (Q06349; physiological direction left-to-right; by similarity)
- Scheffersomyces stipitis (strain ATCC 58785 / CBS 6054 / NBRC 10063 / NRRL Y-11545) (Yeast) (Pichia stipitis): RAI1, Decapping nuclease RAI1 (A3LNL5; physiological direction left-to-right; by similarity)
- Vanderwaltozyma polyspora (strain ATCC 22028 / DSM 70294 / BCRC 21397 / CBS 2163 / NBRC 10782 / NRRL Y-8283 / UCD 57-17) (Kluyveromyces polysporus): RAI1, Decapping nuclease RAI1 (A7TS67; physiological direction left-to-right; by similarity)
- Xenopus laevis (African clawed frog): dxo, Decapping and exoribonuclease protein (Q5HZT0; physiological direction left-to-right; by similarity); nudt16, U8 snoRNA-decapping enzyme (Q6TEC1; physiological direction left-to-right; by similarity)
- Yarrowia lipolytica (strain CLIB 122 / E 150) (Yeast) (Candida lipolytica): RAI1, Decapping nuclease RAI1 (Q6C4A3; physiological direction left-to-right; by similarity)

Literature: PMID:29544676, PMID:28283058, PMID:32374864

These participants make up RHEA:60880: a 5'-end NAD(+)-phospho-ribonucleoside in mRNA + H2O = a 5'-end phospho-ribonucleoside in mRNA + NAD(+) + H(+)
Gene Ontology function: GO:0110152 RNA NAD+-cap (NAD+-forming) hydrolase activity
